A lipid-related gene of Rattus norvegicus (LIPID MAPS Proteome Database).

Summary: member of the serine esterase gene family; may have a short half-life in vivo [RGD, Feb 2006]
Similarity: Belongs to the type-B carboxylesterase/lipase family
KEGG pathways: Acylglycerol degradation; Fat digestion and absorption; Glycerolipid metabolism; Metabolic pathways; Pancreatic secretion; Steroid biosynthesis
Reactome pathways: Digestion of dietary lipid; Lipid digestion, mobilization, and transport; Metabolism; Metabolism of lipids and lipoproteins
GO function: hydrolase activity (IEA)
GO process: ceramide catabolic process (IEA); cholesterol catabolic process (IEA); pancreatic juice secretion (IEA)
GO component: extracellular vesicular exosome (IEA)
Domains: Alpha/Beta hydrolase fold; Carboxylesterase type B, active site; Carboxylesterase type B, conserved site; Carboxylesterase, type B

Together, these records describe Cel, carboxyl ester lipase (Rattus norvegicus).